Pathway figure: Regulatory host factors and interacting viral proteins of the RLR-mediated antiviral signaling pathway
Paper: Regulation of antiviral innate immune signaling and viral evasion following viral genome sensing. Kiramage Chathuranga, et al. Exp Mol Med. 2021 Nov;53(11):1647-1668. PMC8592830, F1
Automatic matches of the figure's words to Homo sapiens gene names (unchecked): TRIM31, TRIM21, OGT, OTUD4, TBK1, RNF166, TRIM24, RNF128, DNMT3A, HDAC3, TRIM9, UBQLN2, GSK3B, TRIM26, TRAF3, LGALS3BP, MFN1, IFIT3, TRIM35, MSX1, BTN3A1, PLA1A, MAVS, IRF3, IRF7, PCBP2, RNF5, TRIM25, SMURF2, RNF115, WDR82, ASB8, USP38, DYRK2, NLRP4, PCBP1, ITCH, TAX1BP1, YOD1, NLK, FOSL1, OTUB1, MYSM1, USP19, UBE2S, CYLD, TIPARP, FGR, LCK, HCK, PPM1A, PLK1, UBXN1, GPATCH3, TTLL12, PSMA7, OTUB2, UCHL1, CDC25A, NLRP2, PLP2, LZTR1
Automatic matches of the figure's words to Mus musculus gene names (unchecked): Trim31, Trim21, Ogt, Otud4, Tbk1, Rnf166, Trim24, Rnf128, Dnmt3a, Hdac3, Trim9, Ubqln2, Gsk3b, Trim26, Spl, Traf3, Lgals3bp, Mfn1, Ifit3, Trim35, Msx1, Pla1a, Mavs, Irf3, Irf7, Pcbp2, Rnf5, Trim25, Smurf2, Rnf115, Wdr82, Asb8, Usp38, Dyrk2, Pcbp1, Itch, Tax1bp1, Yod1, Nlk, Fosl1, Otub1, Mysm1, Usp19, Ube2s, Cyld, Tiparp, Fgr, Lck, Hck, Ppm1a, Plk1, Ubxn1, Gpatch3, Ttll12, Psma7, Otub2, Uchl1, Cdc25a, Nlrp2, Plp2, pl

Caption: Schematic representation of positive and negative regulatory host factors of Mitochondrial antiviral signaling protein (MAVS), TNF receptor-associated factor (TRAF3), TANK-binding kinase 1 (TBK1), NF-kappa-B essential modulator (NEMO), and IĸB kinase-ε (IKKε) through posttranslational modifications (PTMs) or other regulatory mechanisms and viral proteins interacting with MAVS, TRAF3, TBK1, NEMO, or IKKε for viral evasion of the host immune response. The RLR-MAVS pathway consists of RIG-I and MDA5 as the main viral RNA sensors and the downstream signaling molecules MAVS and TRAF3, which activate IRF3/IRF7 via the kinases IKK and TBK1/IKKε. (Note: Host factors and viral proteins involved in TBK1 regulation upon infection with both RNA and DNA viruses are indicated as being common regulators in the figure.).
